Smallbone2013 - Yeast metabolic model with modular rate law, merged with Pritchard 2002 (BioModels BIOMD0000000473): Reactions with no subsystem
Organism: Saccharomyces cerevisiae S288C
86 reactions.

reaction | equation | compartment | EC | gene rule | PMID
r_0006: 1,6-beta-glucan synthase | UDP-D-glucose <=> (1->6)-beta-D-glucan + UDP | cell | - | - | -
r_2111: growth | 1.1348 (1->3)-beta-D-glucan + 0.046 AMP + 59.276 ATP + 0.0447 CMP + 0.0036 dAMP + 0.0024 dCMP + 0.0024 dGMP + 0.0036 dTMP + 0.5185 glycogen + 0.046 GMP + 0.8079 mannan + 0.00099 riboflavin + 0.02 sulphate + 0.0234 trehalose + 0.0599 UMP + 1.1348 (1->6)-beta-D-glucan + 0.4588 Ala-tRNA(Ala) + 0.1607 Arg-tRNA(Arg) + 0.1017 Asn-tRNA(Asn) + 0.2975 Asp-tRNA(Asp) + 0.0066 Cys-tRNA(Cys) + 0.1054 Gln-tRNA(Gln) + 0.3018 Glu-tRNA(Glu) + 0.2904 Gly-tRNA(Gly) + 0.0663 His-tRNA(His) + 0.1927 Ile-tRNA(Ile) + 0.2964 Leu-tRNA(Leu) + 0.2862 Lys-tRNA(Lys) + 0.0507 Met-tRNA(Met) + 0.1339 Phe-tRNA(Phe) + 0.1647 Pro-tRNA(Pro) + 0.00039 phosphatidyl-L-serine + 0.001583 1-phosphatidyl-1D-myo-inositol + 0.1854 Ser-tRNA(Ser) + 0.1914 Thr-tRNA(Thr) + 0.0284 Trp-tRNA(Trp) + 0.102 Tyr-tRNA(Tyr) + 0.2646 Val-tRNA(Val) + 5.6e-05 14-demethyllanosterol + 0.00051708 inositol-P-ceramide A (C26) + 9.6e-05 episterol + 0.000125 ergosta-5,7,22,24(28)-tetraen-3beta-ol + 0.0056 ergosterol + 0.000812 ergosterol ester + 0.0005356 decanoate + 0.000114 fecosterol + 3.2e-05 lanosterol + 0.00288 phosphatidylcholine + 0.000697 phosphatidylethanolamine + 0.000781 triglyceride + 1.5e-05 zymosterol => 59.276 ADP + 58.7 phosphate + 0.4588 tRNA(Ala) + 0.1607 tRNA(Arg) + 0.1017 tRNA(Asn) + 0.2975 tRNA(Asp) + 0.0066 tRNA(Cys) + 0.1054 tRNA(Gln) + 0.3018 tRNA(Glu) + 0.2904 tRNA(Gly) + 0.0663 tRNA(His) + 0.1927 tRNA(Ile) + 0.2964 tRNA(Leu) + 0.2862 tRNA(Lys) + 0.0507 tRNA(Met) + 0.1339 tRNA(Phe) + 0.1647 tRNA(Pro) + 0.1854 tRNA(Ser) + 0.1914 tRNA(Thr) + 0.0284 tRNA(Trp) + 0.102 tRNA(Tyr) + 0.2646 tRNA(Val) | cell | - | - | -
r_0014: 2,5-diamino-6-ribitylamino-4(3H)-pyrimidinone 5'-phosphate deaminase | 2,5-diamino-6-(5-phosphono)ribitylamino-4(3H)-pyrimidinone <=> 5-amino-6-(5-phosphoribitylamino)uracil + ammonium | cell | - | - | -
r_2030: pyrimidine phosphatase | 5-amino-6-(5-phosphoribitylamino)uracil <=> 5-amino-6-(D-ribitylamino)uracil + phosphate | cell | - | - | -
r_0096: acetohydroxy acid isomeroreductase | 2-acetyllactic acid + NADPH <=> (R)-2,3-dihydroxy-3-methylbutanoate + NADP(+) | cell | - | - | -
r_0234: C-3 sterol dehydrogenase | NADP(+) + zymosterol intermediate 1c <=> CO2 + NADPH + zymosterol intermediate 2 | cell | - | - | -
r_0237: C-3 sterol keto reductase (zymosterol) | NADPH + zymosterol intermediate 2 <=> NADP(+) + zymosterol | cell | - | - | -
r_0238: C-4 methyl sterol oxidase | 4alpha-methylzymosterol + NADPH + oxygen <=> NADP(+) + zymosterol intermediate 1a | cell | - | - | -
r_0239: C-4 methyl sterol oxidase | NADPH + oxygen + zymosterol intermediate 1a <=> NADP(+) + zymosterol intermediate 1b | cell | - | - | -
r_0240: C-4 methyl sterol oxidase | NADPH + oxygen + zymosterol intermediate 1b <=> NADP(+) + zymosterol intermediate 1c | cell | - | - | -
r_0386: fatty acid synthase (n-C12:0) | decanoate + malonyl-CoA + 2 NADPH <=> CO2 + CoA + laurate + 2 NADP(+) | cell | - | - | -
r_0387: fatty acid synthase (n-C14:0) | laurate + malonyl-CoA + 2 NADPH <=> CO2 + CoA + myristate + 2 NADP(+) | cell | - | - | -
r_0389: fatty acid synthase (n-C16:0) | malonyl-CoA + myristate + 2 NADPH <=> CO2 + CoA + 2 NADP(+) + palmitate | cell | - | - | -
r_0391: fatty acid synthase (n-C18:0) | malonyl-CoA + 2 NADPH + palmitate <=> CO2 + CoA + 2 NADP(+) + stearate | cell | - | - | -
r_0393: fatty acid synthase (n-C24:0), lumped reaction | 3 malonyl-CoA + 6 NADPH + stearate <=> 3 CO2 + 3 CoA + lignoceric acid + 6 NADP(+) | cell | - | - | -
r_0394: fatty acid synthase (n-C26:0) | lignoceric acid + malonyl-CoA + 2 NADPH <=> CO2 + cerotate + CoA + 2 NADP(+) | cell | - | - | -
r_0406: fatty-acid--CoA ligase (n-C26:0) | ATP + cerotate + CoA <=> AMP + diphosphate + hexacosanoyl-CoA | cell | - | - | -
r_0397: fatty acyl-CoA synthase (n-C10:0CoA) | malonyl-CoA + 2 NADPH + octanoyl-CoA <=> CO2 + CoA + decanoyl-CoA + 2 NADP(+) | cell | - | - | -
r_0399: fatty-acid--CoA ligase (decanoate) | AMP + decanoyl-CoA + diphosphate <=> ATP + CoA + decanoate | cell | - | - | -
r_1014: steryl ester hydrolase | ergosterol + 1.8 decanoate <=> ergosterol ester | cell | - | - | -
r_1052: triacylglycerol lipase | diglyceride + 2.6 decanoate <=> triglyceride | cell | - | - | -
r_0336: diacylglycerol acyltransferase | CoA + triglyceride <=> acyl-CoA + diglyceride | cell | - | - | -
r_0337: diacylglycerol pyrophosphate phosphatase | phosphatidate <=> diglyceride + phosphate | cell | - | - | -
r_0591: IPC synthase | 1-phosphatidyl-1D-myo-inositol + ceramide-1 (C26) <=> diglyceride + inositol-P-ceramide A (C26) | cell | - | - | -
r_0432: fatty-acyl-CoA synthase (n-C12:0CoA) | decanoyl-CoA + malonyl-CoA + 2 NADPH <=> CO2 + CoA + lauroyl-CoA + 2 NADP(+) | cell | - | - | -
r_0400: fatty-acid--CoA ligase (dodecanoate) | ATP + CoA + laurate <=> AMP + diphosphate + lauroyl-CoA | cell | - | - | -
r_0433: fatty-acyl-CoA synthase (n-C14:0CoA) | lauroyl-CoA + malonyl-CoA + 2 NADPH <=> CO2 + CoA + myristoyl-CoA + 2 NADP(+) | cell | - | - | -
r_0434: fatty-acyl-CoA synthase (n-C16:0CoA) | malonyl-CoA + myristoyl-CoA + 2 NADPH <=> CO2 + CoA + 2 NADP(+) + palmitoyl-CoA | cell | - | - | -
r_0398: fatty acyl-CoA synthase (n-C8:0CoA), lumped reaction | acetyl-CoA + 3 malonyl-CoA + 6 NADPH <=> 3 CO2 + 3 CoA + 6 NADP(+) + octanoyl-CoA | cell | - | - | -
r_0435: fatty-acyl-CoA synthase (n-C18:0CoA) | malonyl-CoA + 2 NADPH + palmitoyl-CoA <=> CO2 + CoA + 2 NADP(+) + stearoyl-CoA | cell | - | - | -
r_0466: glucose 6-phosphate dehydrogenase | D-glucose 6-phosphate + NADP(+) <=> 6-O-phosphono-D-glucono-1,5-lactone + NADPH | cell | - | - | -
r_0669: ketol-acid reductoisomerase (2-aceto-2-hydroxybutanoate) | (S)-2-acetyl-2-hydroxybutanoate + NADPH <=> (2R,3R)-2,3-dihydroxy-3-methylpentanoate + NADP(+) | cell | - | - | -
r_0678: L-aminoadipate-semialdehyde dehydrogenase (NADPH) | L-2-aminoadipate + NADPH <=> L-allysine + NADP(+) | cell | - | - | -
r_0957: pyrroline-5-carboxylate reductase | 1-pyrroline-5-carboxylate + NADPH <=> L-proline + NADP(+) | cell | - | - | -
r_1012: squalene synthase | 2 farnesyl diphosphate + NADPH <=> 2 diphosphate + NADP(+) + squalene | cell | - | - | -
r_1027: sulfite reductase (NADPH2) | 3 NADPH + sulphite <=> hydrogen sulfide + 3 NADP(+) | cell | - | - | -
r_1010: squalene epoxidase (NAD) | NADH + oxygen + squalene <=> (S)-2,3-epoxysqualene + NAD | cell | - | - | -
r_0407: fatty-acid--CoA ligase (octadecanoate) | AMP + diphosphate + stearoyl-CoA <=> ATP + CoA + stearate | cell | - | - | -
r_1682: cholestenol delta-isomerase, lumped reaction | oxygen + S-adenosyl-L-methionine + zymosterol <=> ergosta-5,7,22,24(28)-tetraen-3beta-ol + S-adenosyl-L-homocysteine | cell | - | - | -
r_0110: acetyl-CoA hydrolase | acetate + CoA <=> acetyl-CoA | cell | - | - | -
r_0103: acetyl-CoA C-acetyltransferase | 2 acetyl-CoA <=> acetoacetyl-CoA + CoA | cell | - | - | -
r_0300: citrate synthase | acetyl-CoA + oxaloacetate <=> citrate + CoA | cell | - | - | -
r_0150: adenylate kinase (GTP) | AMP + GTP <=> ADP + GDP | cell | - | - | -
r_0195: alpha,alpha-trehalose-phosphate synthase (UDP-forming) | D-glucose 6-phosphate + UDP-D-glucose <=> alpha,alpha-trehalose 6-phosphate + UDP | cell | - | - | -
r_0226: ATP synthase | ADP + phosphate <=> ATP | cell | - | - | -
ATPase: ATPase, cytosolic | ATP <=> ADP + phosphate | cell | - | - | -
r_0235: C-3 sterol dehydrogenase (4-methylzymosterol) | 4beta-methylzymosterol-4alpha-carboxylic acid + NAD <=> 3-dehydro-4-methylzymosterol + CO2 + NADH | cell | - | - | -
r_0307: CTP synthase (NH3) | ammonium + ATP + UTP <=> ADP + CTP + phosphate | cell | - | - | -
r_0736: mevalonate kinase (ctp) | (R)-mevalonate + CTP <=> (R)-5-phosphomevalonic acid + CDP | cell | - | - | -
r_0310: cystathionine g-lyase | L-cystathionine <=> 2-oxobutanoate + ammonium + L-cysteine | cell | - | - | -
r_0692: L-threonine deaminase | L-threonine <=> 2-oxobutanoate + ammonium | cell | - | - | -
r_0362: dolichyl-phosphate-mannose--protein mannosyltransferase | dolichyl D-mannosyl phosphate <=> dolichyl phosphate + mannan | cell | - | - | -
FBA: fructose-bisphosphate aldolase | D-fructose 1,6-bisphosphate <=> dihydroxyacetone phosphate + glyceraldehyde 3-phosphate | cell | 4.1.2.13 | - | -
TPI: triose-phosphate isomerase | dihydroxyacetone phosphate <=> glyceraldehyde 3-phosphate | cell | 5.3.1.1 | - | -
TDH: glyceraldehyde-3-phosphate dehydrogenase | glyceraldehyde 3-phosphate + NAD + phosphate <=> 1,3-bisphospho-D-glycerate + NADH | cell | - | - | -
r_1048: transaldolase | glyceraldehyde 3-phosphate + sedoheptulose 7-phosphate <=> D-erythrose 4-phosphate + D-fructose 6-phosphate | cell | - | - | -
PGI: glucose-6-phosphate isomerase | D-glucose 6-phosphate <=> D-fructose 6-phosphate | cell | 5.3.1.9 | - | -
r_0723: mannose-6-phosphate isomerase | D-fructose 6-phosphate <=> D-mannose 6-phosphate | cell | - | - | -
r_1050: transketolase 2 | D-erythrose 4-phosphate + D-xylulose 5-phosphate <=> D-fructose 6-phosphate + glyceraldehyde 3-phosphate | cell | - | - | -
r_1049: transketolase 1 | D-xylulose 5-phosphate + ribose-5-phosphate <=> glyceraldehyde 3-phosphate + sedoheptulose 7-phosphate | cell | - | - | -
r_1055: tryptophan synthase (indoleglycerol phosphate) | 1-C-(indol-3-yl)glycerol 3-phosphate + L-serine <=> glyceraldehyde 3-phosphate + L-tryptophan | cell | - | - | -
r_1936: methylglyoxal synthase | dihydroxyacetone phosphate <=> methylglyoxal + phosphate | cell | - | - | -
r_0470: glutamate dehydrogenase (NAD) | 2-oxoglutarate + ammonium + NADH <=> L-glutamate + NAD | cell | - | - | -
r_0012: 1-pyrroline-5-carboxylate dehydrogenase | L-glutamate + NADH <=> 1-pyrroline-5-carboxylate + NAD | cell | - | - | -
r_0476: glutamine synthetase | ammonium + ATP + L-glutamate <=> ADP + L-glutamine + phosphate | cell | - | - | -
r_0818: ornithine transacetylase | L-glutamate + N(2)-acetyl-L-ornithine <=> N-acetyl-L-glutamate + ornithine | cell | - | - | -
r_0816: ornithine carbamoyltransferase | carbamoyl phosphate + ornithine <=> L-citrulline + phosphate | cell | - | - | -
r_0501: glycine cleavage system | L-glycine + NAD + THF <=> 5,10-methylenetetrahydrofolate + ammonium + CO2 + NADH | cell | - | - | -
r_0510: glycogen (starch) synthase | UDP-D-glucose <=> glycogen + UDP | cell | - | - | -
r_0529: guanylate kinase (GMP:dATP) | dATP + GMP <=> dADP + GDP | cell | - | - | -
r_1729: deoxyadenylate kinase | ADP + dADP <=> ATP + dAMP | cell | - | - | -
r_0536: histidinol dehydrogenase | L-histidinol + 2 NAD <=> L-histidine + 2 NADH | cell | - | - | -
r_0545: homoisocitrate dehydrogenase | homoisocitrate + NAD <=> 2-oxoadipic acid + NADH + CO2 | cell | - | - | -
r_0568: inorganic diphosphatase | diphosphate <=> 2 phosphate | cell | - | - | -
r_0758: myo-inositol-1-phosphate synthase | D-glucose 6-phosphate <=> 1D-myo-inositol 1-phosphate | cell | - | - | -
r_0883: phosphoadenylyl-sulfate reductase (thioredoxin) | 3'-phospho-5'-adenylyl sulfate + TRX1 <=> adenosine 3',5'-bismonophosphate + sulphite + TRX1 disulphide | cell | - | - | -
r_0032: 3',5'-bisphosphate nucleotidase | adenosine 3',5'-bismonophosphate <=> AMP + phosphate | cell | - | - | -
PDC: pyruvate decarboxylase | pyruvate <=> acetaldehyde + CO2 | cell | - | - | -
r_0982: ribose-5-phosphate isomerase | D-ribulose 5-phosphate <=> ribose-5-phosphate | cell | - | - | -
r_0916: phosphoribosylpyrophosphate synthetase | ATP + ribose-5-phosphate <=> AMP + PRPP | cell | - | - | -
r_1021: succinate dehydrogenase (ubiquinone-6) | succinate + ubiquinone-6 <=> fumarate + ubiquinol-6 | cell | - | - | -
r_1664: bicarbonate formation | CO2 <=> bicarbonate | cell | - | - | -
r_1704: cytidylate kinase (dCMP) | ADP + dCDP <=> ATP + dCMP | cell | - | - | -
r_0326: dCMP deaminase | dCMP <=> ammonium + dUMP | cell | - | - | -
r_0438: ferrocytochrome-c:oxygen oxidoreductase | 4 ferrocytochrome c + oxygen <=> 4 ferricytochrome c | cell | - | - | -
r_0439: ferrocytochrome-c:oxygen oxidoreductase | 2 ferricytochrome c + ubiquinol-6 <=> 2 ferrocytochrome c + ubiquinone-6 | cell | - | - | -